NAT5 (SGD:S000005779)
GO-CAM causal activity model. Organism: Saccharomyces cerevisiae S288C.

Annotated activities:
- NAT5 acts in N-terminal protein amino acid acetylation [PMID 25886145]
- NAT5 has protein-N-terminal amino-acid acetyltransferase activity [PMID 25886145]
Other statements:
- NAT5 (part of NatA complex) [PMID 14517307]